Relations of Homo sapiens CKMT1B in Comparative Toxicogenomics Database, through Pathway Commons
Pathway Commons computed the links between genes from records about chemicals. Many just mean that two genes share a chemical or a treatment in the cited papers.

CKMT1B has its expression controlled by TGFB1 [PMID 30165855].
CKMT1B is affected by 17beta-estradiol [PMID 30165855]; CGP 52608 [PMID 28238834]; N(alpha)-methyl-L-tryptophan [PMID 31054353]; acrylamide [PMID 32763439]; atrazine [PMID 22378314]; benzo[a]pyrene [PMID 27901495]; cadmium dichloride [PMID 26220685]; decabromodiphenyl ether [PMID 31326446]; isotretinoin [PMID 20436886].
CKMT1B is in a complex with RORA.